MNXR152033: 5-Aminopentanoate:lipoate oxidoreductase (cyclizing)

Reaction: (R)-dihydrolipoate (MNXM1370825) + D-proline (MNXM162989) = (R)-lipoate (MNXM1371179) + 5-aminopentanoate (MNXM792)
Mass and charge balanced.
Compounds:
- (R)-dihydrolipoate (MNXM1370825; chebi:83093), C8H15O2S2, charge -1, SMILES O=C([O-])CCCC[C@@H](S)CCS
- D-proline (MNXM162989; chebi:57726), C5H9NO2, charge 0, SMILES O=C([O-])[C@H]1CCC[NH2+]1
- (R)-lipoate (MNXM1371179; chebi:83088), C8H13O2S2, charge -1, SMILES O=C([O-])CCCC[C@@H]1CCSS1
- 5-aminopentanoate (MNXM792; chebi:356010), C5H11NO2, charge 0, SMILES [NH3+]CCCCC(=O)[O-]
EC numbers: 1.21.4.1 (D-proline reductase); 1.4.1.12 (2,4-diaminopentanoate dehydrogenase)

The same reaction in each source database:
- ModelSEED rxn02029 (5-Aminopentanoate:lipoate oxidoreductase (cyclizing); R02825): 5-Aminopentanoate + Lipoate = D-Proline + Dihydrolipoate
- ModelSEED rxn15368 (5-Aminopentanoate:lipoate oxidoreductase (cyclizing); 5-aminopentanoate:lipoate oxidoreductase (cyclizing); D-proline reductase (dithiol); R02825): 5-Aminopentanoate + (R)-Lipoic acid = D-Proline + Dihydrolipoate
- VMH 5APTLPO: 5-Aminopentanoate + lipoate => h + D-proline + dihydrolipoate
